MNXR133556: pyranose oxidase

Reaction: beta-D-glucose (MNXM1364060) + O2 (MNXM735438) = beta-2-Dehydro-D-glucose (MNXM167268) + H2O2 (MNXM732620)
Not balanced or not checked.
EC numbers: 1.1.3.10 (pyranose oxidase)

The same reaction in each source database:
- SABIO-RK 7932: O2 + beta-D-Glucose = H2O2 + beta-2-Dehydro-D-glucose
